MNXR166863: reaction in the MetaNetX namespace

Reaction: 1,2-dioctadecanoyl-sn-glycerol (MNXM31702) + phosphate (MNXM9) = 1,2-dioctadecanoyl-sn-glycero-3-phosphate (MNXM737490) + H2O (WATER)
Mass and charge balanced.
Compounds:
- 1,2-dioctadecanoyl-sn-glycerol (MNXM31702; chebi:41847), C39H76O5, charge 0, SMILES CCCCCCCCCCCCCCCCCC(=O)OC[C@H](CO)OC(=O)CCCCCCCCCCCCCCCCC
- phosphate (MNXM9; chebi:43474), HO4P, charge -2, SMILES [H]OP(=O)([O-])[O-]
- 1,2-dioctadecanoyl-sn-glycero-3-phosphate (MNXM737490; chebi:82921), C39H75O8P, charge -2, SMILES CCCCCCCCCCCCCCCCCC(=O)OC[C@H](COP(=O)([O-])[O-])OC(=O)CCCCCCCCCCCCCCCCC
- H2O (WATER; mnx:WATER), H2O, charge 0, SMILES [H]O[H]

The same reaction in each source database:
- Rhea 33335: 1,2-dioctadecanoyl-sn-glycero-3-phosphate + H2O = 1,2-dioctadecanoyl-sn-glycerol + phosphate
